Protein lipoylation via endogenous pathway in Ectopseudomonas mendocina (strain ymp) (Pseudomonas mendocina)

Class: Protein modification

Sub-pathway: protein N(6)-(lipoyl)lysine from octanoyl-[acyl-carrier-protein]
Step 1 of 2: Octanoyltransferase, gene lipB (Pmen_3792), UniProt A4XYX4, EC 2.3.1.181
  octanoyl-[ACP] + L-lysyl-[protein] = N(6)-octanoyl-L-lysyl-[protein] + holo-[ACP] + H(+) [RHEA:17665]
  Location: Cytoplasm
  Function: Catalyzes the transfer of endogenously produced octanoic acid from octanoyl-acyl-carrier-protein onto the lipoyl domains of lipoate-dependent enzymes. Lipoyl-ACP can also act as a substrate although octanoyl-ACP is likely to be the physiological substrate.
  Evidence for the pathway: by sequence model
Step 2 of 2: Lipoyl synthase, gene lipA (Pmen_3791), UniProt A4XYX3, EC 2.8.1.8
  [[Fe-S] cluster scaffold protein carrying a second [4Fe-4S](2+) cluster] + N(6)-octanoyl-L-lysyl-[protein] + 2 oxidized [2Fe-2S]-[ferredoxin] + 2 S-adenosyl-L-methionine + 4 H(+) = [[Fe-S] cluster scaffold protein] + N(6)-[(R)-dihydrolipoyl]-L-lysyl-[protein] + 4 Fe(3+) + 2 hydrogen sulfide + 2 5'-deoxyadenosine + 2 L-methionine + 2 reduced [2Fe-2S]-[ferredoxin] [RHEA:16585]
  Cofactors: [4Fe-4S] cluster
  Location: Cytoplasm
  Function: Catalyzes the radical-mediated insertion of two sulfur atoms into the C-6 and C-8 positions of the octanoyl moiety bound to the lipoyl domains of lipoate-dependent enzymes, thereby converting the octanoylated domains into lipoylated derivatives.
  Evidence for the pathway: by sequence model
